KLC4: innate immunity interactions
Curated in InnateDB. Organism: Homo sapiens.

APP interacts with KLC4 (physical association). protein array, PMID 21832049
EZH2 interacts with KLC4 (physical association). anti bait coimmunoprecipitation, epithelial cell, prostate gland, PMID 24457600; affinity chromatography technology, PMID 24457600